Coq3 (MGI:MGI:101813)
GO-CAM causal activity model. Organism: Mus musculus.

Other statements:
- Coq3 (located in mitochondrion) [high throughput direct assay: PMID 18614015]